Drug: Olokizumab (INN)
KEGG drug D12487

Properties
* Type: Peptide Monoclonal antibody
* Sequence: (Heavy chain) EVQLVESGGG LVQPGGSLRL SCAASGFNFN DYFMNWVRQA PGKGLEWVAQ MRNKNYQYGT YYAESLEGRF TISRDDSKNS LYLQMNSLKT EDTAVYYCAR ESYYGFTSYW GQGTLVTVSS ASTKGPSVFP LAPCSRSTSE STAALGCLVK DYFPEPVTVS WNSGALTSGV HTFPAVLQSS GLYSLSSVVT VPSSSLGTKT YTCNVDHKPS NTKVDKRVES KYGPPCPPCP APEFLGGPSV FLFPPKPKDT LMISRTPEVT CVVVDVSQED PEVQFNWYVD GVEVHNAKTK PREEQFNSTY RVVSVLTVLH QDWLNGKEYK CKVSNKGLPS SIEKTISKAK GQPREPQVYT LPPSQEEMTK NQVSLTCLVK GFYPSDIAVE WESNGQPENN YKTTPPVLDS DGSFFLYSRL TVDKSRWQEG NVFSCSVMHE ALHNHYTQKS LSLSLGK (Light chain) DIQMTQSPSS LSASVGDRVT ITCQADQDIG ISLSWYQQKP GKAPKLLIYN ANNLADGVPS RFSGSGSGTD FTLTISSLQP EDFATYYCLQ HNSAPYTFGQ GTKLEIKRTV AAPSVFIFPP SDEQLKSGTA SVVCLLNNFY PREAKVQWKV DNALQSGNSQ ESVTEQDSKD STYSLSSTLT LSKADYEKHK VYACEVTHQG LSSPVTKSFN RGEC (Disulfide bridge: H22-H98, H134-L214, H147-H203, H226-H'226, H229-H'229, H261-H321, H367-H425, H'22-H'98, H'134-L'214, H'147-H'203, H'261-H'321, H'367-H'425, L23-L88, L134-L194, L'23-L'88, L'134-L'194)

Efficacy
* Immunomodulator, Anti-IL-6 antibody

Targets
* IL6

Pathways of the targets
* Cytokine-cytokine receptor interaction (hsa04060)
* JAK-STAT signaling pathway (hsa04630)

Class
* Immunological agent
* DG02019  Interleukin inhibitor

Classification
* Anatomical Therapeutic Chemical (ATC) classification > L ANTINEOPLASTIC AND IMMUNOMODULATING AGENTS > L04 IMMUNOSUPPRESSANTS > L04A IMMUNOSUPPRESSANTS > L04AC Interleukin inhibitors > L04AC23 Olokizumab
* Drug groups > Immunological agent > DG02019  Interleukin inhibitor
* Target-based classification of drugs > Signaling molecules and receptors > Cytokines > Interleukins > IL6

Comment
* ATC code: L04AC23

Cross-references
* CAS: 1007223-17-7
* PubChem: 497620900
* » Japanese version   » Back
